5,6-dihydrothymine (Homo sapiens): relations recorded in Recon X
These relations were computed from reaction records, so a cited paper may support only one of the underlying steps.

5,6-dihydrothymine is produced from thymine [PMID 1260500, 1512248, 8083224, 8221682, 8615641].
5,6-dihydrothymine is used to produce 3-ureidoisobutyric acid; thymine [PMID 1512248, 8221682].